Organism: Homo sapiens

Steps in order:

Reaction 1: Binding
Equation: RasGRP [extrinsic component of cytoplasmic side of plasma membrane] + PKC theta [extrinsic component of cytoplasmic side of plasma membrane] + DAG [plasma membrane (intrinsic to internal side of plasmamembrane)] -> PKC theta:DAG {form 2} [plasma membrane]
Where:
  RasGRP: any of RASGRP1
  PKC theta: any of PRKCQ
  DAG = diglyceride
  PKC theta:DAG {form 2} = complex of DAG, RasGRP, PKC theta
Evidence (PubMed): 15541651, 15221855, 15343367, 12461567, 15220003
Follows, from another pathway: Phospholipase C gamma signaling ( CD4 T cell receptor signaling (JNK cascade) )
Next: step 2

Reaction 2: Gdp-gtp exchange
Equation: Ras-GDP -> Ras-GTP
Location: plasma membrane (intrinsic to internal side of plasmamembrane)
Regulated by: PKC theta:DAG {form 3} [plasma membrane]
Where:
  Ras-GDP = complex of GDP, Ras
  Ras: family of Homo sapiens KRAS, HRAS, NRAS; Caenorhabditis elegans let-60; Drosophila melanogaster Ras85D
  Ras-GTP = complex of GTP, Ras
  PKC theta:DAG {form 3} = complex of DAG, RasGRP
Evidence (PubMed): 15541651, 15221855, 12461567, 15220003
Next: step 3

Reaction 3: Activation
Equation: Raf -> Raf_act
Location: extrinsic component of cytoplasmic side of plasma membrane
Regulated by: Ras-GTP [plasma membrane (intrinsic to internal side of plasmamembrane)]
Where:
  Raf: family of Homo sapiens RAF1, BRAF, ARAF; Caenorhabditis elegans lin-45; Drosophila melanogaster Raf
  Raf_act: family of Homo sapiens RAF1, BRAF, ARAF; Caenorhabditis elegans lin-45; Drosophila melanogaster Raf
Evidence (PubMed): 15541651, 15221855, 12461567, 15220003

Members (8): ARAF, BRAF, HRAS, KRAS, NRAS, PRKCQ, RAF1, RASGRP1
Caenorhabditis elegans genes: let-60, lin-45
Drosophila melanogaster genes: Raf, Ras85D

Pathway: Raf activation signaling (through RasGRP) ( CD4 T cell receptor signaling (ERK cascade) )
INOH (Pathway Commons 12) MI0021839

Evidence (PubMed): 15221855